# NrdR regulon

Organism: Sphingobium japonicum UT26S
Source: RegPrecise 3
Regulator type: Transcription factor
Regulation mode: repressor
Size: 3 genes in 1 operons
Method: comparative genomics reconstruction; positions are relative to the first gene's start codon

Regulated operons:
Operon nrdA-Sala_1774-nrdB
  Sites: GCACTATCCCTTGTAT at 11 (score 4); ACCCAACAGATTGTGA at 43 (score 4.2)
  nrdA (SJA_C1-32220): Ribonucleotide reductase of class Ia (aerobic), alpha subunit (EC 1.17.4.1)
  Sala_1774 (SJA_C1-32230): protein of unknown function DUF559
  nrdB (SJA_C1-32240): Ribonucleotide reductase of class Ia (aerobic), beta subunit (EC 1.17.4.1)

Biological process: Deoxyribonucleotide biosynthesis
Effector: Deoxyribonucleotides
Regulator family: NrdR
Regulator locus tag: SJA_C1-21800
Regulog: NrdR - Sphingomonadales
